Reaction: NADH + methylglyoxal = (S)-propane-1,2-diol + NAD(+)
Not balanced or not checked.
Compounds:
- NADH (MNXM10; chebi:57945), C21H27N7O14P2, charge -2, SMILES NC(=O)C1=CN([C@@H]2O[C@H](COP(=O)([O-])OP(=O)([O-])OC[C@H]3O[C@@H](N4C=NC5=C4N=CN=C5N)[C@H](O)[C@@H]3O)[C@@H](O)[C@H]2O)C=CC1
- methylglyoxal (MNXM310; chebi:17158), C3H4O2, charge 0, SMILES CC(=O)C=O
- (S)-propane-1,2-diol (MNXM1255; chebi:29002), C3H8O2, charge 0, SMILES C[C@H](O)CO
- NAD(+) (MNXM8; chebi:57540), C21H26N7O14P2, charge -1, SMILES NC(=O)C1=CC=C[N+]([C@@H]2O[C@H](COP(=O)([O-])OP(=O)([O-])OC[C@H]3O[C@@H](N4C=NC5=C4N=CN=C5N)[C@H](O)[C@@H]3O)[C@@H](O)[C@H]2O)=C1

The same reaction in each source database:
- ModelSEED: NAD + (S)-Propane-1,2-diol = NADH + 3 H+ + 2-Oxopropanal

Names: alcohol dehydrogenase [NAD(P)+]; ALCOHOL-DEHYDROGENASE-NADP+-RXN.c.metaexp.METHYL-GLYOXAL_NAD_NADH_PROPANE-1-2-DIOL; alcohol dehydrogenase [NAD(P)]; alcohol:NAD(P)+ oxidoreductase; aldehyde reductase (NADPH/NADH); retinal reductase; alcohol dehydrogenase [NAD(P)(+)]
EC numbers: 1.1.1.71 (alcohol dehydrogenase [NAD(P)(+)])
Source identifiers: ModelSEED rxn36327
MetaNetX MNXR181647
